Pathway figure: DBV and GTV suppressing the IFN antiviral system by NS sequestration of key signaling molecules into IBs or FSs
Paper: Suppression of Interferon Response and Antiviral Strategies of Bunyaviruses. Yingying He, et al. Trop Med Infect Dis. 2024 Sep;9(9). PMC11435552, F2
Possible Homo sapiens genes, matched automatically to the figure's text: STAT1, TBK1, IRF7, STAT2, TRIM25, MAVS, IRF3

Caption: Model for DBV and GTV suppressing the IFN antiviral system by NS sequestration of key signaling molecules into IBs or FSs. After Dabie bandavirus (DBV) invades the host cells, TRIM25, tank-binding kinase 1 (TBK1), Ikkε, IFN regulatory factor 7 (IRF7), and STAT2, which are involved in the IFN signaling pathway, interact with DBV NSs and are captured into inclusion bodies (IBs), thereby inhibiting the IFN signaling pathway. TRIM25 is isolated to the viral IBs to inhibit TRIM25-mediated retinoic acid-inducible gene (RIG-I)-Ly-63-linked ubiquitination or activation. Reduction in intracellular free TBK1 and IKKε interferes with TBK1/IKKε- IFN regulatory factor 3 (IRF3)/IRF7 signaling. DBV NSs prevent the nuclear translocation of IRF7 by sequestering it to IBs. The phosphorylation and nuclear translocation of STAT2 are inhibited by IBs, which block type I IFN-stimulated JAK-STAT signaling. STAT1 may be tethered to the viral IBs that block its nuclear translocation, resulting in the inhibition of IFN signaling and IFN-stimulated genes (ISGs) expression. Likewise, NSs of Guertu virus (GTV) hijack TBK1 and STAT2 into IBs and filamentous structures (FSs) affecting the corresponding signal transduction
